orientin and isoorientin biosynthesis I

Organisms with evidence: Oryza sativa, Fagopyrum esculentum
Source: MetaCyc

Reactions in order:
1. (2S)-eriodictyol + a reduced [NADPH-hemoprotein reductase] + oxygen + H+ => 2-hydroxyeriodictyol + an oxidized [NADPH-hemoprotein reductase] + H2O (EC 1.14.14.162; RXN-14077)
   enzyme: eriodictyol 2-hydroxylase [Oryza sativa], encoded by CYP93G2 (Os06g0102100)
2. 2-hydroxyeriodictyol <=> 1-(3,4-dihydroxyphenyl)-3-(2,4,6-trihydroxyphenyl)propane-1,3-dione + H+ (RXN-14078; spontaneous)
3. UDP-α-D-glucose + 1-(3,4-dihydroxyphenyl)-3-(2,4,6-trihydroxyphenyl)propane-1,3-dione => 1-(3,4-dihydroxyphenyl)-3-(3-C-glucosyl-2,4,6-trihydroxyphenyl)propane-1,3-dione + UDP + H+ (EC 2.4.1.360; RXN-14079)
   enzyme: eriodictyol dibenzoylmethane tautomer 3-C-glucosyltransferase [Oryza sativa], encoded by CGT (Pi2_C101A51.16)
   enzyme: 1-(3,4-dihydroxyphenyl)-3-(2,4,6-trihydroxyphenyl)propane-1,3-dione 3-C-glucosyltransferase [Fagopyrum esculentum], encoded by UGT708C1 (A0A0A1HA03)
4. 1-(3,4-dihydroxyphenyl)-3-(3-C-glucosyl-2,4,6-trihydroxyphenyl)propane-1,3-dione => isoorientin + H2O (EC 4.2.1.M14; RXN-14081)
   enzyme: 2-hydroxyeriodictyol 6C-glucoside dehydratase, gene not recorded (protein 2-hydroxyflavanone-C-glucoside dehydratase)
5. 1-(3,4-dihydroxyphenyl)-3-(3-C-glucosyl-2,4,6-trihydroxyphenyl)propane-1,3-dione => orientin + H2O (EC 4.2.1.M14; RXN-14082)
   enzyme: 2-hydroxyeriodictyol 8C-glucoside dehydratase, gene not recorded
   follows step 3

Genes (3): CYP93G2, CGT, UGT708C1

Identifier: PWY-7188
Synonyms: eriodictyol C-glucosylation
Pathway class: Flavone Biosynthesis
Linked pathways: (2S)-eriodictyol -> luteolin biosynthesis
Expected taxonomic range: Viridiplantae
Expected taxonomic range: Viridiplantae
